amiloride
Type: synthetic organic, approved drug

Targets:
- ASIC1 [ASIC1] (channel blocker, non-selective; pIC50 5.0; human; ASIC1a)
- ASIC1 [ASIC1] (channel blocker, non-selective; pIC50 4.7; human; ASIC1b; PMID 9062189)
- ASIC2 [ASIC2] (channel blocker, non-selective; pIC50 4.6; human; PMID 8631835)
- ASIC3 [ASIC3] (channel blocker, non-selective; pIC50 4.2-4.8; human; transient component only - sustained component enhanced by 200μM amiloride at pH 4; PMID 9261094)
- ENaCαβγ [SCNN1A|SCNN1B|SCNN1G] (channel blocker, non-selective; pIC50 6.7-7.0; human)
- GABAA receptor α6 subunit [GABRA6] (allosteric modulator, antagonist, selective; human; PMID 30275042)
- Sodium/hydrogen exchanger 1 [Slc9a1] (inhibitor, inhibition; pKi 5.8-6.0; rat; PMID 12832126)
- Sodium/hydrogen exchanger 2 (inhibitor, inhibition; pKi 6.3-7.1; rabbit; PMID 12832126)
- Sodium/hydrogen exchanger 3 [Slc9a3] (inhibitor, inhibition; pKi 4.0; rat; PMID 12832126)
- Sodium/hydrogen exchanger 5 [SLC9A5] (inhibitor, inhibition; pKi 4.7; human; PMID 12832126)
- TRPA1 [Trpa1] (channel blocker, inhibition; pIC50 3.3; mouse; PMID 15843607)
- TRPC6 [Trpc6] (channel blocker, antagonist, non-selective; pIC50 3.9; mouse; PMID 11179201)
- TRPC7 [TRPC7] (channel blocker, non-selective; human)
- TRPP2 [PKD2L1] (channel blocker, non-selective; pIC50 3.8; human)
- TRPV2 [TRPV2] (channel blocker, non-selective; human)